Reaction class: C1d-C5a:C1b-*:C6a+O1a+R-C6a+O5a+R
KEGG reaction class RC02340 (atom-type changes at the reaction centre, the different atoms and the matched atoms)

## Substrate-product pairs
2-Oxo acid / 2-Alkylmalic acid

## Reactions
2-Oxo acid + Acetyl-CoA + H2O <=> 2-Alkylmalic acid + CoA (R08680)
